Category: Breast milk
Organism: Homo sapiens
Source: Exocarta, tissue

Members (81):
- ABCG2, ACSL3, ACTB, AKR1A1, ALDOA, ANGPTL4, ANXA2, ANXA6, APOE, ARF1, B2M, B4GALT1, BTN1A1, CD36, CD63, CD81, CD86, CD9, CDC42, CEL, CFL1, CHRDL2, CLU, CNDP2, CSN1S1, CSN2, CSN3, EEF1A1, EEF2, EHD1, EHD4, ENO1, EZR, FABP3, FASN, FOLR1, GDI2, GNAI2, GNAQ, GNB2, GPRC5B, HAPLN3, HLA-A, HLA-DRA, HLA-DRB5, HSPA1A, HSPA1B, HSPA8, IGHA1, IGHM
- IGKC, IGLC1, IGLC2, IGLC3, IQGAP1, ITGA6, LDHB, LPL, LTF, MFGE8, MIF, MSN, MUC1, MVP, MYO1C, PFN1, PIGR, PLIN2, PPIA, PRDX1, RDX, SDCBP, SELENBP1, SLC34A2, STOM, TACSTD2, TC2N, TLR2, UBB, UBC, XDH